Organism: Rhizobiales
Source: RegPrecise 3
Regulator type: Transcription factor
Regulation mode: activator (repressor)
Genomes: Rhizobium leguminosarum bv. viciae 3841 (11 genes); Sinorhizobium meliloti 1021 (4 genes); Rhizobium etli CFN 42 (6 genes)
Most common sites: TGTAACAGTTTGTAACC, TGTTACGGATTGTTACA, TGTAACAATCCGTAACA, TGTTACAAACTGTTACC, GGTAACAGTTTGTAACA, GGTTACAAACTGTTACA

Regulated gene orthologs, most conserved first:
- fixKf (Nitrogen fixation and oxygen response transcriptional regulator FixKf, Crp family): 3 of 3 genomes (RL1880, SMa1141, RHE_PF00508)
- fixLf (Two-component oxygen-sensor histidine kinase FixLf): 3 of 3 genomes (RL1879, SMa1142, RHE_PF00509)
- ccoN (Cytochrome c oxidase subunit CcoN (EC 1.9.3.1)): 2 of 3 genomes (pRL90018, RHE_PD00296)
- ccoO (Cytochrome c oxidase subunit CcoO (EC 1.9.3.1)): 2 of 3 genomes (pRL90017, RHE_PD00295)
- ccoQ (Cytochrome c oxidase subunit CcoQ (EC 1.9.3.1)): 2 of 3 genomes (pRL90016A, RHE_PD00294)
- ccoP (Cytochrome c oxidase subunit CcoP (EC 1.9.3.1)): 2 of 3 genomes (pRL90016, RHE_PD00293)
- fixJf (Nitrogen fixation and oxygen response transcriptional regulator FixJf, LuxR family): 2 of 3 genomes (RL1881, SMa1139)

Regulog: FixJ - Rhizobiales
Biological process: Oxidative stress response; Nitrogen fixation
Effector: Oxygen
Regulator family: LuxR
